A drug

## Properties
- Formula: C6626H10212N1732O2112S40
- Exact mass: 149117.3759
- Mol weight: 149208.98
- Type: Peptide Monoclonal antibody
- Sequence: (Heavy chain) EVQLLESGGG LVQPGGSLRL SCAASGYTFT TYWITWVRQA PGKGLEWVSD IYPGSSISNY NEKFKSRFTI SVDNSKNTLY LQMNSLRAED TAVYYCARED GYDAWFAYWG QGTLVTVSSA STKGPSVFPL APSSKSTSGG TAALGCLVKD YFPEPVTVSW NSGALTSGVH TFPAVLQSSG LYSLSSVVTV PSSSLGTQTY ICNVNHKPSN TKVDKKVEPK SCDKTHTCPP CPAPELLGGP SVFLFPPKPK DTLMISRTPE VTCVVVDVSH EDPEVKFNWY VDGVEVHNAK TKPREEQYNS TYRVVSVLTV LHQDWLNGKE YKCKVSNKAL PAPIEKTISK AKGQPREPQV YTLPPSRDEL TKNQVSLTCL VKGFYPSDIA VEWESNGQPE NNYKTTPPVL DSDGSFFLYS KLTVDKSRWQ QGNVFSCSVM HEALHNHYTQ KSLSLSPG (Light chain) DIQMTQSPSS LSASVGDRVT ITCRSSQSIL HSNGNTYLEW YQQKPGKAPK LLISKVSNRF SGVPSRFSGS GSGTDFTLTI SSLQPEDFAT YYCFQGSHVP FTFGQGTKLE IKRTVAAPSV FIFPPSDEQL KSGTASVVCL LNNFYPREAK VQWKVDNALQ SGNSQESVTE QDSKDSTYSL SSTLTLSKAD YEKHKVYACE VTHQGLSSPV TKSFNRGEC (Disulfide bridge: H22-H96, H146-H202, H222-L219, H228-H'228, H231-H'231, H263-H323, H369-H427, H'22-H'96, H'146-H'202, H'222-L'219, H'263-H'323, H'369-H'427, L23-L93, L139-L199, L'23-L'93, L'139-L'199)

## Efficacy
- Dementia therapeutic agent, Anti-tau protein antibody

## Targets
- MAPT (TAU)

## Pathways of the targets
- MAPK signaling pathway (hsa04010)
- Alzheimer disease (hsa05010)

Name of this drug: Etalanetug (USAN)
KEGG drug D12848

## Classification
- Target-based classification of drugs > Not elsewhere classified > Cellular process > Cytoskeleton > MAPT (TAU)

## Comment
- Treatment of Alzheimer's disease

## Cross-references
- CAS: 2690265-18-8
- PubChem: 497621261
